Reactions and enzymes of one metabolic pathway
1. L-dopa = dopamine + CO2
   enzyme: histidine decarboxylase (EC 4.1.1.22) [Homo sapiens HDC; Mus musculus Hdc]; tyrosine decarboxylase (EC 4.1.1.25) [Arabidopsis thaliana TYRDC]; aromatic-L-amino-acid decarboxylase (EC 4.1.1.28) [Homo sapiens DDC; Mus musculus Ddc]; phenylalanine decarboxylase (EC 4.1.1.53)
   note: natural substrates
   ids: KEGG R02080; MetaCyc RXN66-221; SABIO-RK 2090; BRENDA BR287
2. 3-tyramine + oxidized electron carrier + H2O = dopamine + reduced two electron carrier
   enzyme:  (EC 1.1.99.M7)
   note: natural substrates, generic
   ids: MetaCyc RXN-21082
Gene names in square brackets are Swiss-Prot proteins with that EC number.

Pathway: L-dopa degradation II (bacterial) (MetaCyc pathway; reactions matched in BKMS-react)